Possible Homo sapiens genes, matched automatically to the figure's text: SMAD2, SMAD3, SMAD4

Caption: The precursor of myostatin is promyostatin and consists of a propeptide that binds to myostatin noncovalently to form an inactive complex. When myostatin is activated, it binds to its receptor; activin A bound to the extra cellular domain of a type II receptor (ActRIIB), which is present on muscle membranes. In turn ALK4 or ALK5 phosphorylates intracellular proteins called Smad2/3 and the Smad complex translocates into the nucleus and causes changes in gene transcription that ultimately result in muscle wasting and cachexia. Akt activity is also inhibited. FOXO becomes dephosphorylated and migrates to the nucleus where ubiquitin ligases MuRF1 and Atrogen 1 are synthesized. As a result, muscle proteins are degraded through the ubiquitin proteasome pathway.
Paper: Insulin Resistance and Muscle Metabolism in Chronic Kidney Disease. James L. Bailey. ISRN Endocrinol. 2013;2013:329606. PMC3575670, F5
Pathway figure: Precursor of myostatin is promyostatin and consists of a propeptide that binds to myostatin noncovalently to form an inactive complex
